A KEGG ortholog group

## Reactions catalysed
- 3-Deoxy-D-manno-octulosonate + Oxygen <=> 8-Dehydro-3-deoxy-D-manno-octulosonate + Hydrogen peroxide (R11394)

## Functional classification
- KEGG Orthology (KO) > Brite Hierarchies > Protein families: metabolism > Lipopolysaccharide biosynthesis proteins
- Enzymes > 1. Oxidoreductases > 1.1  Acting on the CH-OH group of donors > 1.1.3  With oxygen as acceptor > 1.1.3.48  this ortholog
- Lipopolysaccharide biosynthesis proteins > Lipid A

Name of this ortholog: 3-deoxy-alpha-D-manno-octulosonate 8-oxidase
KEGG ortholog K19714
Symbol: kdnB
EC: 1.1.3.48

## References
- Gattis SG et al. The origin of 8-amino-3,8-dideoxy-D-manno-octulosonic acid (Kdo8N) in the lipopolysaccharide of Shewanella oneidensis. J Biol Chem 288:9216-25 (2013) PMID:23413030
